3 reactions in ModelSEED biochemistry, ordered through shared intermediates.

1. unnamed reaction (rxn45198): ATP + (2R,3R)-2,3,4-trihydroxybutanoate <=> ADP + H+ + 4-Phosphoerythronate. EC 2.7.1.220; dG'0 -3.6 +/- 1.5 kcal/mol (dGPredictor)
2. unnamed reaction (rxn47376): NAD + 4-Phosphoerythronate <=> NADH + H+ + (2R)-2-hydroxy-3-oxo-4-(phosphonatooxy)butanoate. dG'0 6.4 +/- 0.3 kcal/mol (eQuilibrator)
3. unnamed reaction (rxn41039): H+ + (2R)-2-hydroxy-3-oxo-4-(phosphonatooxy)butanoate => CO2 + Glycerone-phosphate. EC 4.1.1.104; dG'0 -3.1 +/- 0.9 kcal/mol (Group contribution)

These steps belong to the MetaCyc pathway D-erythronate degradation I.
Classes: Carboxylate Degradation; Degradation/Utilization/Assimilation